Reaction class: C1y-C5a:C1y+*-*+S2a:C1b+O7x-C1b+O5a; O7x-O5a:C7x-*:C1y-C5a
KEGG reaction class RC02825 (atom-type changes at the reaction centre, the different atoms and the matched atoms)

## Substrate-product pairs
- Propanoyl-CoA / 6-Deoxyerythronolide B

## Reactions
- Propanoyl-CoA + 6 (S)-Methylmalonyl-CoA + 6 NADPH + 6 H+ <=> 6-Deoxyerythronolide B + 7 CoA + 6 CO2 + H2O + 6 NADP+ (R00918)

## Pathways
- Biosynthesis of 12-, 14- and 16-membered macrolides (rn00522)
- Metabolic pathways (rn01100)
- Biosynthesis of secondary metabolites (rn01110)

## Orthologs
- 6-deoxyerythronolide-B synthase EryAI [EC:2.3.1.94] (K10817)
- 6-deoxyerythronolide B synthase EryAII [EC:2.3.1.94] (K24563)
- 6-deoxyerythronolide B synthase EryAIII [EC:2.3.1.94] (K24564)
